Organism: Rattus norvegicus
Source: Phospho.ELM

Substrates and sites (2):
- O08874: T952 EDVSNFDDEFTSEAPILTPPR; PMID 10753910
- Prkcd (protein kinase C, delta): T505 ENIFGENRASTFCGTPDYIAP; PMID 9748166

Kinase or kinase group: PDK-1
